MNXR123093: RXN-9981.c

Reaction: (S)-reticuline + 3 S-adenosyl-L-homocysteine + 2 H(+) = 3 S-adenosyl-L-methionine + (S)-norlaudanosoline
Mass and charge balanced.
Compounds:
- (S)-reticuline (MNXM1059; chebi:57873), C19H24NO4, charge 1, SMILES COC1=CC2=C(C=C1O)[C@H](CC1=CC(O)=C(OC)C=C1)[NH+](C)CC2
- S-adenosyl-L-homocysteine (MNXM1102167; chebi:57856), C14H20N6O5S, charge 0, SMILES NC1=NC=NC2=C1N=CN2[C@@H]1O[C@H](CSCC[C@H]([NH3+])C(=O)[O-])[C@@H](O)[C@H]1O
- H(+) (MNXM1; mnx:PROTON), H, charge 1, SMILES [H+]
- S-adenosyl-L-methionine (MNXM1363767; chebi:59789), C15H23N6O5S, charge 1, SMILES C[S+](CC[C@H]([NH3+])C(=O)[O-])C[C@H]1O[C@@H](N2C=NC3=C2N=CN=C3N)[C@H](O)[C@@H]1O
- (S)-norlaudanosoline (MNXM1364803; chebi:28651), C16H17NO4, charge 0, SMILES OC1=C(O)C=C(C[C@@H]2NCCC3=CC(O)=C(O)C=C32)C=C1

The same reaction in each source database:
- MetaCyc RXN-9981: 3 S-adenosyl-L-methionine + (S)-norlaudanosoline => 3 H+ + (S)-reticuline + 3 S-adenosyl-L-homocysteine
- ModelSEED rxn25958 (RXN-9981.c): 3 S-Adenosyl-L-methionine + (S)-Norlaudanosoline = 3 S-Adenosyl-homocysteine + 3 H+ + (+)-Reticuline
